Curated chemical-gene interactions, Comparative Toxicogenomics Database
Organism: Mus musculus

The compound results in increased activity of protein:
- Sirt1 (PMID 29748539)

Effects on cell and tissue processes:
- the compound inhibits the reaction [[Tunicamycin affects response to endoplasmic reticulum stress] which results in increased cell death], in Motor Neurons, Cell Line (PMID 29748539)
- the compound results in decreased histone H3-K9 acetylation, in Hypoglossal Nerve, Motor Neurons (PMID 29748539)

Compound: acamprosate, ribavirin drug combination (MeSH C000632388)
